Automatic matches of the figure's words to Homo sapiens gene names (unchecked): CD4, IFNR, TAP1, TAPBP, B2M, IRF3, IRF7, CGAS, CCL2, H2AB1, TH, VEGFA, CIITA, CXCL1, CXCL8, APC

Caption: TISCCs remodel the tumor microenvironment into an immune-permissive niche and coordinate the activation of both innate and adaptive immunity. Activation of the cGAS–STING–NF-κB pathway induces VEGF-A, promoting angiogenesis that facilitates immune-cell infiltration, whereas SASP factors recruit NK cells, macrophages, and DCs. NK-cell activity is amplified through the CCL2–CCR2 axis and IL-12, IL-15, and IL-18 signaling, resulting in IFN-γ release, which bridges innate and adaptive responses. Together with senEVs, TISCCs enhance T-cell immunity by providing immune-synapse ligands that strengthen antigen-specific APC–T-cell interactions. The IFN–JAK–STAT axis upregulates MHC-I to prime CD8⁺ T cells, while the CIITA–MHC-II axis, supported by IL-1α, CCL2, and RANTES, drives CD4⁺ T-cell activation. Abbreviations: Neu, neutrophil; GMB, granzyme B; Mφ, macrophage. This illustration was created using BioRender.com
Paper: Therapy-induced senescent cancer cells as bidirectional regulators of antitumor immunity and resistance in the tumor microenvironment. Minji Choi, et al. Cell Death Dis. 2026 Dec;17(1). PMC13168580, F2
Pathway figure: TISCCs are an immune-activating phenotype that reshapes the TME toward immunostimulation
